MNXR122076: RXN-7886.c

Reaction: 2 5,6-epoxy-3-hydroxy-9-apo-beta-caroten-9-one (MNXM102752) + 4,9-dimethyldodeca-2,4,6,8,10-pentaenedial (MNXM3179) = 2 O2 (MNXM735438) + all-trans-violaxanthin (MNXM738452)
Mass and charge balanced.
EC numbers: 1.13.11.71 (carotenoid-9',10'-cleaving dioxygenase); 1.14.99.-

The same reaction in each source database:
- MetaCyc RXN-7886: violaxanthin + 2 dioxygen => 2 5,6-epoxy-3-hydroxy-9-apo-beta-caroten-9-one + 4,9-dimethyldodeca-2,4,6,8,10-pentaene-1,12-dial
- ModelSEED rxn24499 (RXN-7886.c): 2 O2 + Violaxanthin = 4,9-dimethyldodeca-2,4,6,8,10-pentaene-1,12-dial + 2 5,6-epoxy-3-hydroxy-9-apo-beta-caroten-9-one
